Thermodynamics of the reactions of linoleate isomerase (EC 5.2.1.5), NIST TECRDB

9-cis,12-cis-octadecadienoate(aq) = 9-cis,11-trans-octadecadienoate(aq)
  Kepler C.; Tove S.B.; J. Biol. Chem.; 242 5686 (1967). Method: radioactivity. Buffer: phosphate (0.1 mol dm-3).
  - K' 61, T 308.15 K, pH 7, rating B